Necrosis signaling pathways
The Phosphorylation-Dependent Regulation of Mitochondrial Proteins in Stress Responses. Yusuke Kanamaru, et al. J Signal Transduct. 2012;2012:931215. PMC3403084, F5

Necrosis signaling pathways. (a) Necrosis is induced downstream of death domain-containing receptors, including TNF receptors 1 (TNFR1) and TNFR2. When TNFα binds to TNFR1, RIP1 is recruited to the activated TNFR1. In this receptor-associated complex, E3 ligase cellular inhibitor of apoptosis proteins (cIAPs) mediate the Lys63-linked polyubiquitin of RIP1, activating the NF-κB pathway. Conversely, when the Lys63-linked polyubiquitin is removed by deubiquitinating enzymes, including CYLD, RIP1 functions as a cell death inducer rather than as a survival-promoting factor. When caspase 8 activity is blocked by inhibitors, such as a pan-caspase inhibitor or Z-VAD-fmk, or by the genetic ablation of caspase 8 itself, RIP1 interacts with RIP3 and forms a necrosis-inducing complex. RIP1 and RIP3 become phosphorylated and activated in this complex. Although the kinase activity of RIP1 is not required to activate the NF-κB pathway, its kinase activity is essential for necrosis induction. (b) The mitochondrial Ser/Thr protein phosphatase PGAM5 is a substrate of RIP3. The RIP3-mediated phosphorylation of PGAM5 enhances its protein phosphatase activity. Once activated by phosphorylation, PGAM5 dephosphorylates and activates the mitochondrial fission regulator Drp1, promoting mitochondrial fission and subsequent necrosis. PGAM5 has two splice variants in humans, PGAM5L and PGAM5S, each of which appears to have different functions in necrosis (see text for details).

Text mining of the figure suggests these Homo sapiens genes: TNF, TRAF2, TRADD, FADD, CYLD, MLKL
Text mining of the figure suggests these Mus musculus genes: Tnf, Traf2, Tradd, Fadd, Cyld, Mlkl
